SMG1 (Homo sapiens): relations recorded in PhosphoSitePlus

SMG1 changes the state of UPF1 [PMID 11331269, 11544179, 14636577, 16452507, 17525332, 18220336 and 41 more].
SMG1 controls phosphorylation of TP53 [PMID 1406679, 8327466, 9363941, 9733515, 9843217, 9925639 and 381 more]; UPF1 [PMID 11544179, 17525332, 18220336, 18669648, 19276368, 19351860 and 35 more].